Transcription factor NFKB regulates the cellular response to inflammatory and oxidant stress, as well as stretch
Targeting Inflammation to Prevent Bronchopulmonary Dysplasia: Can New Insights Be Translated Into Therapies?. Clyde J. Wright, et al. Pediatrics. 2011 Jul;128(1):111-126. PMC3124103, FIGURE 1

The transcription factor NF-κB regulates the cellular response to inflammatory and oxidant stress, as well as stretch. Normally, NF-κB remains sequestered in the cytoplasm bound to members of a family of inhibitory proteins: IκB. The canonical pathway, active after inflammatory stress (TNFα, LPS, etc) results in activation of IKK (IκB kinase), which phosphorylates (p) the inhibitory protein IκBα on 2 N-terminal serine residues. With hyperoxia, a tyrosine kinase phosphorylates (p) the inhibitory protein IκBα on tyrosine 42. The pathway that leads to NF-κB activation after stretch has not been described. Phosphorylation of IκBα results in the ubiquitination (u) and subsequent degradation of IκBα, which allows for dissociation and nuclear translocation of the active NF-κB dimer (the p65 and p50 subunits are used as examples here), binding to specific nucleotide sequences on promoter genes and transcriptional activation or repression of gene expression. Known inhibitors of NF-κB activation, including NO, dexamethasone, azithromycin, and pentoxifylline, are shown where they affect the activation cascade. Multiple genes with a purported role in the pathogenesis of BPD are controlled by NF-κB. IFNγ indicates interferon γ; MIP-2, macrophage inflammatory protein 2; RANTES, regulated on activation, normal T-cell expressed and secreted; ELAM-1, endothelial-leukocyte adhesion molecule 1; ICAM-1, intracellular adhesion molecule 1; VCAM, vascular cell adhesion molecule; HGF, hepatocyte growth factor; G-CSF, granulocyte colony-stimulating factor; GM-CSF, granulocyte-macrophage colony-stimulating factor; SOD, superoxide dismutase; MMP-9, matrix metallopeptidase 9; iNOS, inducible NO synthase; EGR-1, early growth response 1.

Possible Homo sapiens genes, matched automatically to the figure's text: ICAM1, PLG, EGR1
